A KEGG ortholog group

## Pathways
PPAR signaling pathway (map03320)
Apelin signaling pathway (map04371)
Thermogenesis (map04714)
Huntington disease (map05016)

## Diseases
Genetic obesity (H02106)

## Functional classification
KEGG Orthology (KO) > Brite Hierarchies > Protein families: signaling and cellular processes > Transporters
Transporters > Solute carrier family (SLC) > SLC25: Mitochondrial carrier

Name of this ortholog: solute carrier family 25 (mitochondrial uncoupling protein), member 7
KEGG ortholog K08769
Symbol: UCP1, SLC25A7

## Genes in model organisms
Homo sapiens (human): UCP1
Mus musculus (house mouse): Ucp1
Rattus norvegicus (rat): Ucp1

## Cross-references
TC: 2.A.29.3.1 2.A.29.3.2

## References
Hoang T et al. Expression, folding, and proton transport activity of human uncoupling protein-1 (UCP1) in lipid membranes: evidence for associated functional forms. J Biol Chem 288:36244-58 (2013) doi:10.1074/jbc.M113.509935
Jacobsson A et al. Mitochondrial uncoupling protein from mouse brown fat. Molecular cloning, genetic mapping, and mRNA expression. J Biol Chem 260:16250-4 (1985) PMID:2999153
